A biosynthetic gene cluster
Organism: Streptomyces viridosporus NRRL 2414 (NCBI taxon 67581)
Biosynthetic class: PKS, Type I
Locus: NZ_MSGP01000218.1. Evidence linking the locus to the compound: Gene expression correlated with compound production
Annotation: completeness partial, quality questionable, entry retired (validation failed).

Genes, in cluster order
- B7L92_RS16050 (WP_174703967.1; 548 aa, - strand): polyketide synthase docking domain-containing protein. predicted role: biosynthetic, additional; domain order PKS_Docking_Nterm - PKS_KS(Modular-KS)
- B7L92_RS16055 (WP_081238284.1; 3033 aa, - strand): type I polyketide synthase. predicted role: biosynthetic; domain order PKS_KS(Modular-KS) - PKS_AT - ACP - PKS_KS(Modular-KS) - PKS_AT - PKS_DH - PKS_ER - PKS_KR - ACP - PKS_Docking_Cterm
- B7L92_RS16060 (WP_081238285.1; 468 aa, + strand): glycosyltransferase family 1 protein. predicted role: biosynthetic, additional
- B7L92_RS16065 (WP_081238286.1; 352 aa, + strand): DegT/DnrJ/EryC1/StrS family aminotransferase. predicted role: biosynthetic, additional; domains DegT_DnrJ_EryC1
- B7L92_RS16070 (WP_081238287.1; 392 aa, + strand): cytochrome P450. predicted role: biosynthetic, additional; domains p450
- B7L92_RS16075 (WP_081238288.1; 64 aa, + strand): ferredoxin. predicted role: other
- B7L92_RS16080 (WP_081238289.1; 1995 aa, - strand): type I polyketide synthase. predicted role: biosynthetic; domain order PKS_Docking_Nterm - PKS_KS(Modular-KS) - PKS_AT - PKS_DH - PKS_KR - PKS_PP - Thioesterase
- B7L92_RS16085 (WP_081238290.1; 1789 aa, - strand): type I polyketide synthase. predicted role: biosynthetic; domain order PKS_KS(Modular-KS) - PKS_AT - PKS_DH - PKS_KR - PKS_PP - PKS_Docking_Cterm
- B7L92_RS16090 (WP_081238291.1; 9230 aa, - strand): type I polyketide synthase. predicted role: biosynthetic; domain order PKS_Docking_Nterm - PKS_KS(Modular-KS) - PKS_AT - PKS_DH - PKS_KR - ACP - PKS_KS(Modular-KS) - PKS_AT - PKS_KR - PKS_PP - PKS_KS(Modular-KS) - PKS_AT - PKS_KR - PKS_PP - PKS_KS(Modular-KS) - PKS_AT - PKS_KR - ACP - PKS_KS(Modular-KS) - PKS_AT - ACP - PKS_KS(Modular-KS) - PKS_AT - PKS_KR - ACP - PKS_Docking_Cterm
- B7L92_RS16095 (WP_081238292.1; 578 aa, + strand): ABC transporter ATP-binding protein. predicted role: transport
- B7L92_RS16100 (WP_081238293.1; 625 aa, + strand): ABC transporter ATP-binding protein. predicted role: transport
- B7L92_RS16105 (WP_107501505.1; 386 aa, - strand): cytochrome P450. predicted role: biosynthetic, additional; domains p450
- B7L92_RS16110 (WP_159461037.1; 204 aa, + strand): PAS domain-containing protein
- B7L92_RS16115 (WP_081238295.1; 248 aa, - strand): hypothetical protein
- B7L92_RS16120 (WP_081238296.1; 547 aa, - strand): GMC family oxidoreductase
- B7L92_RS40305 (WP_143626333.1; 89 aa, - strand): hypothetical protein
- B7L92_RS16125 (WP_081238300.1; 1205 aa, + strand): AAA family ATPase. predicted role: regulatory
- B7L92_RS16130 (WP_081238297.1; 275 aa, + strand): IS5 family transposase. predicted role: other
- B7L92_RS16135 (61 aa, + strand): hypothetical protein
- B7L92_RS16140 (WP_081238298.1; 463 aa, - strand): Mucin-2

Assembly line
Module 1 on B7L92_RS16090 (PKS modular): ketosynthase - acyltransferase - dehydratase - ketoreductase - ACP
Module 2 on B7L92_RS16090 (PKS modular): ketosynthase - acyltransferase - ketoreductase - ACP
Module 3 on B7L92_RS16090 (PKS modular): ketosynthase - acyltransferase - ketoreductase - ACP
Module 4 on B7L92_RS16090 (PKS modular): ketosynthase - acyltransferase - ketoreductase - ACP
Module 5 on B7L92_RS16090 (PKS modular): ketosynthase - acyltransferase - ACP
Module 6 on B7L92_RS16090 (PKS modular): ketosynthase - acyltransferase - ketoreductase - ACP
Module 7 on B7L92_RS16085 (PKS modular): ketosynthase - acyltransferase - dehydratase - ketoreductase - ACP
Module 8 on B7L92_RS16080 (PKS modular): ketosynthase - acyltransferase - dehydratase - ketoreductase - thioesterase - ACP
Module 9 on B7L92_RS16055 (PKS modular): ketosynthase - acyltransferase - ACP
Module 10 on B7L92_RS16055 (PKS modular): ketosynthase - acyltransferase - dehydratase - enoylreductase - ketoreductase - ACP
Module 11 on B7L92_RS16050 (PKS trans at): ketosynthase

References: PMID 5364432, PMID 5297232

This cluster makes lucensomycin (MIBiG BGC0002105).

Compounds
- lucensomycin: SMILES CCCCC1CC=CC=CC=CC=CC(OC2OC(C)C(O)C(N)C2O)CC2OC(O)(CC(O)CC3OC3C=CC(=O)O1)CC(O)C2C(=O)O; bioactivity: antifungal; structure evidence: NMR; Mass spectrometry; database ids pubchem:5382508, npatlas:NPA032743